4-methylumbelliferyl sulfate
Homo sapiens, Comparative Toxicogenomics Database, MeSH C019492

Interactions in context:
- 4-methylumbelliferyl sulfate inhibits the reaction [SLC22A11 protein affects the transport of estrone sulfate] (PMID 10660625)
